Pathway figure: The only known receptor for NO is soluble guanylyl cyclase (sGC)
Paper: Role of Nitric Oxide in Glioblastoma Therapy: Another Step to Resolve the Terrible Puzzle ?. R. Altieri, et al. Transl Med UniSa. 2015 May-Aug;12:54-59. PMC4592044, Figure 1
Automatic matches of the figure's words to Homo sapiens gene names (unchecked): NOS3, NOS2, NOS1, SGCB

Caption: The only known receptor for NO is soluble guanylyl cyclase (sGC). The α1β1 heterodimer is the predominant isoform of sGC that is obligatory for catalytic activity. NO binding at histidine 105 of β1 subunit leads to sGC activity and cGMP production (). The NO and 3′,5′-cyclic monophosphate (NO/cGMP) pathway plays a central role in many physiological processes such as induction of vasodilation. On the other hand, the effects of NO can be attributed to the cGMP-independent pathway, which is mediated mainly by reactive oxygen/nitrogen species such as highly reactive peroxynitrite (ONOO) []. The role of NO and cGMP signaling in tumor biology has been extensively studied during the past three decades. NO has been shown that affect GBM in great variety of ways []. It is almost proved the role of NO in peritumoural and tumoural cortex, and that the increase in NOS activity may play a role in tumour vascularization and progression []. Many researches showing that NO treatment results in the induction of apoptosis, radiosensitization and chemosensitization in tumor cells, and in increased permeability of the BBB [].
